References for The Influenza Virus Hemagglutinin/Fusion Pore-forming Protein (Influenza-H/FPP) Family (TC 1.G.14)

Desai, T.M., M. Marin, C.R. Chin, G. Savidis, A.L. Brass, and G.B. Melikyan. (2014). IFITM3 Restricts Influenza A Virus Entry by Blocking the Formation of Fusion Pores following Virus-Endosome Hemifusion. PLoS Pathog 10: e1004048.
Haldar, S., E. Mekhedov, C.D. McCormick, P.S. Blank, and J. Zimmerberg. (2018). Lipid-dependence of target membrane stability during influenza viral fusion. J Cell Sci 132:.
Hamilton, B.S., G.R. Whittaker, and S. Daniel. (2012). Influenza virus-mediated membrane fusion: determinants of hemagglutinin fusogenic activity and experimental approaches for assessing virus fusion. Viruses 4: 1144-1168.
Lai, A.L. and J.H. Freed. (2015). The Interaction between Influenza HA Fusion Peptide and Transmembrane Domain Affects Membrane Structure. Biophys. J. 109: 2523-2536.
Staring, J., M. Raaben, and T.R. Brummelkamp. (2018). Viral escape from endosomes and host detection at a glance. J Cell Sci 131:.
Wang, M., K. Ludwig, C. Böttcher, and M. Veit. (2016). The role of stearate attachment to the hemagglutinin-esterase-fusion glycoprotein HEF of influenza C virus. Cell Microbiol 18: 692-704.